Purine metabolism; rn01100 Metabolic pathways; rn01110 Biosynthesis of secondary metabolites in Acinetobacter baumannii ATCC 19606 = CIP 70.34 = JCM 6841
Subsystem of Curated model of A. baumannii ATCC 19606 (BioModels MODEL2406250008), a genome-scale metabolic model of Acinetobacter baumannii ATCC 19606 = CIP 70.34 = JCM 6841. It holds 9 reactions and 12 genes.

- 1-(5'-Phosphoribosyl)-5-formamido-4-imidazolecarboxamide ⇌ IMP + H2O in the cytoplasm. IMP 1,2-hydrolase (decyclizing) (EC 2.1.2.3, 3.5.4.10), encoded by PROKKA_02455.
- IMP + NAD+ + H2O → Xanthosine 5'-phosphate + NADH + H+ in the cytoplasm. IMP:NAD+ oxidoreductase (EC 1.1.1.205), encoded by PROKKA_01220.
- Xanthosine 5'-phosphate + H2O → Xanthosine + Orthophosphate in the cytoplasm. xanthosine 5'-phosphate phosphohydrolase (EC 3.1.3.5), encoded by PROKKA_02917 or PROKKA_02138 or PROKKA_02874.
- Xanthine + 5-Phospho-alpha-D-ribose 1-diphosphate → Diphosphate + Xanthosine 5'-phosphate in the cytoplasm. XMP:pyrophosphate phosphoribosyltransferase (EC 2.4.2.8, 2.4.2.22), encoded by PROKKA_01161 or PROKKA_01614.
- 5-Phosphoribosylamine + ATP + Glycine → 5'-Phosphoribosylglycinamide + ADP + Orthophosphate in the cytoplasm. 5-Phospho-D-ribosylamine:glycine ligase (ADP-forming) (EC 6.3.4.13), encoded by PROKKA_02454.
- 5'-Phosphoribosyl-N-formylglycinamide + ATP + L-Glutamine + H2O → 2-(Formamido)-N1-(5'-phosphoribosyl)acetamidine + L-Glutamate + ADP + Orthophosphate in the cytoplasm. 5'-Phosphoribosylformylglycinamide:L-glutamine amido-ligase (ADP-forming) (EC 6.3.5.3), encoded by PROKKA_02019.
- 2-(Formamido)-N1-(5'-phosphoribosyl)acetamidine + ATP → Aminoimidazole ribotide + ADP + Orthophosphate in the cytoplasm. 2-(Formamido)-N1-(5-phosphoribosyl)acetamidine cyclo-ligase (ADP-forming) (EC 6.3.3.1), encoded by PROKKA_01998.
- 1-(5-Phospho-D-ribosyl)-5-amino-4-imidazolecarboxylate + ATP + L-Aspartate → 1-(5'-Phosphoribosyl)-5-amino-4-(N-succinocarboxamide)-imidazole + ADP + Orthophosphate in the cytoplasm. 1-(5-Phosphoribosyl)-5-amino-4-carboxyimidazole:L-aspartate ligase (ADP-forming) (EC 6.3.2.6), encoded by PROKKA_01320.
- 1-(5'-Phosphoribosyl)-5-amino-4-(N-succinocarboxamide)-imidazole ⇌ 1-(5'-Phosphoribosyl)-5-amino-4-imidazolecarboxamide + Fumarate in the cytoplasm. 1-(5'-Phosphoribosyl)-5-amino-4-(N-succinocarboxamide)-imidazole AMP-lyase (EC 4.3.2.2), encoded by PROKKA_02130.